Pathway figure: Transcriptional response to VZV infection is modulated by RNA polymerase III in lung epithelial cell lines
Paper: Transcriptional response to VZV infection is modulated by RNA polymerase III in lung epithelial cell lines. Brianna M. Doratt, et al. Front Cell Infect Microbiol. 2022;12:943587. PMC9359802, F4
Automatic matches of the figure's words to Homo sapiens gene names (unchecked): MAVS, TLR3, RNASEL
Automatic matches of the figure's words to Mus musculus gene names (unchecked): Mavs, Tlr3, Rnasel

Caption: Proposed model of RNA Pol III-dependent activation of anti-VZV innate immune responses in lung epithelial cells. VZV DNA can be detected in the cytoplasm by cytosolic Pol III leading to activation of MAVS-dependent RIG-I pathway and TLR-3 pathway, which are also engaged by transcription of ncRNAs by cytosolic Pol III. Activation of these pathways results in translocation of NF-KB into the nucleus leading to interferon (IFN) response and activation of interferon-stimulated genes (ISG) RNase L and PKR in the initial host response against VZV infection. Figure generated on BioRender.com.
